Model of progerin-induced activation of a cell intrinsic IFN-like response
Causes and consequences of genomic instability in laminopathies: Replication stress and interferon response. Simona Graziano, et al. Nucleus. 2018;9(1):258-275. PMC5973265, Figure 4

Model of progerin-induced activation of a cell intrinsic IFN-like response. Nuclear lamins and lamin-associated proteins help maintain nuclear architecture and integrity, and genome stability. Hallmarks of progerin-expressing cells include nuclear morphological abnormalities, DNA repair defects, and telomere dysfunction, leading to DNA damage accumulation and premature senescence. In addition, progerin expression hinders replication fork progression, causing replication stress. We propose that replication stress and DNA damage accumulation generates immunogenic nucleic acids that leak outside the nucleus. This “false alarm” of pathogen invasion activates PRRs, including cGAS and STING, and downstream NFkB and STAT1 pathways, which together drive an IFN-like response. Treatment with vitamin D, as well as other compounds such as farnesyltransferase inhibitors and rapamycin, all-trans retinoic acid, and remodelin, rescue replication defects and reduce DNA damage. These improvements are accompanied by repression of the STAT1/IFN-like response, suggesting that this pathway contributes to cellular decline in progeria.

Candidate Mus musculus genes, from OCR of the figure and alias matching: Lbr, baf, Lap2, Stat1
